Reaction: panose (MNXM1104683) + H2O (WATER) = alpha-D-glucose (MNXM1105027) + D-maltose (MNXM1106000)
Mass and charge balanced.

The same reaction in each source database:
- SABIO-RK: H2O + Panose = alpha-D-Glucose + Maltose

Names: alpha-glucosidase; glucan 1,6-alpha-glucosidase
EC numbers: 3.2.1.20 (alpha-glucosidase); 3.2.1.70 (glucan 1,6-alpha-glucosidase)
Source identifiers: SABIO-RK 10594
MetaNetX MNXR129860
